Curated chemical-gene interactions, Comparative Toxicogenomics Database
Organism: Mus musculus

Interactions in context:
- LEPR affects the abundance of the compound (PMID 20567778)

Effects on cell and tissue processes:
- the compound results in decreased acetyl-CoA carboxylase activity, in Embryo, Mammalian, Fibroblasts (PMID 39695227)
- the compound results in increased AMP-activated protein kinase activity, in Embryo, Mammalian, Fibroblasts (PMID 39695227)

Compound: Methylmalonic Acid (MeSH D008764)
